Phthalate degradation: steps and enzymes across species

Class: Xenobiotic degradation. Curated in 5 organisms.

Members:
- 3,4-dihydroxyphthalate decarboxylase (EC 4.1.1.69), 3 proteins: 3,4-dihydroxyphthalate + H(+) = 3,4-dihydroxybenzoate + CO2
- Phthalate transporter, 1 protein

Sub-pathway: 3,4-dihydroxybenzoate from phthalate
Step 1 of 3:
- Phthalate 4,5-dioxygenase oxygenase reductase subunit (EC 1.14.12.7), 1 protein: phthalate + NADH + O2 + H(+) = cis-4,5-dihydroxycyclohexa-2,6-diene-1,2-dicarboxylate + NAD(+)
- Phthalate 4,5-dioxygenase oxygenase subunit (EC 1.14.12.7), 1 protein: phthalate + NADH + O2 + H(+) = cis-4,5-dihydroxycyclohexa-2,6-diene-1,2-dicarboxylate + NAD(+)
Step 2 of 3:
- Putative 4,5-dihydroxyphthalate dehydrogenase (EC 1.-.-.-), 1 protein
Step 3 of 3:
- 4,5-dihydroxyphthalate decarboxylase (EC 4.1.1.55), 2 proteins: 4,5-dihydroxyphthalate + H(+) = 3,4-dihydroxybenzoate + CO2
